UMP biosynthesis via salvage pathway in Saccharolobus islandicus (strain M.16.4 / Kamchatka #3) (Sulfolobus islandicus)

Class: Pyrimidine metabolism

Sub-pathway: UMP from uracil
Step 1 of 1: Uracil phosphoribosyltransferase, gene upp (M164_1912), UniProt C4KIV1, EC 2.4.2.9
  UMP + diphosphate = 5-phospho-alpha-D-ribose 1-diphosphate + uracil [RHEA:13017]
  Cofactors: Mg(2+)
  Regulation: Allosterically activated by GTP.
  Evidence for the pathway: by sequence model
